Causal activity model. Organism: Homo sapiens, Human alphaherpesvirus 1 strain 17.

1. protein-macromolecule adaptor activity, enabled by TASOR (part of HUSH complex) [direct assay: PMID 33009411]
   occurs in: heterochromatin [PMID 28581500]
   part of: protein localization to heterochromatin (part of transposable element silencing by heterochromatin formation (part of negative regulation of gene expression, epigenetic)) [PMID 28581500]
   directly positively regulates (+) step 4 (MORC2 ATP-dependent chromatin remodeler activity) [direct assay: PMID 33009411]; step 2 (SETDB1 histone H3K9 trimethyltransferase activity) [direct assay: PMID 33009411]
2. histone H3K9 trimethyltransferase activity, enabled by SETDB1 [direct assay: PMID 14536086]
   occurs in: chromatin [PMID 29234025]
   part of: transposable element silencing by heterochromatin formation (part of heterochromatin organization) [PMID 26022416]
3. ubiquitin protein ligase activity, enabled by ICP0 [direct assay: PMID 39589886]
   input: MORC2 [PMID 39589886]
   occurs in: host cell PML body [PMID 39589886]
   part of: ubiquitin-dependent protein catabolic process [PMID 39589886]
   directly negatively regulates (-) step 4 (MORC2 ATP-dependent chromatin remodeler activity) [direct assay: PMID 39589886]
4. ATP-dependent chromatin remodeler activity, enabled by MORC2 [direct assay: PMID 23260667]
   occurs in: heterochromatin [PMID 28581500]
   part of: transposable element silencing by heterochromatin formation (part of constitutive heterochromatin formation) [PMID 28581500]

Gene products: ICP0, MORC2, SETDB1, TASOR

Model: HHV1-ICP0 ubiquitinates MORC2, leading to its degradation by the proteasome (Human).